Organism: Homo sapiens
Modification: methylation

Substrates and sites (the sources may list a subunit or partner of the modifying enzyme):
- STAT1: Lys525 [SIGNOR; PMID 28753426]
- TUBA1B: Lys40 [SIGNOR; PMID 27518565]

Enzyme: SETD2
Protein name: Histone-lysine N-methyltransferase SETD2